CYP11A1, cytochrome P450, family 11, subfamily A, polypeptide 1 (Homo sapiens)
============================================================

Lipid-related gene in the LIPID MAPS Proteome Database (LMP000259). Gene ID 1583. UniProt P05108.

Synonyms: CYP11A; CYPXIA1; P450SCC
Map Location: 15q23-q24
EC Number: 1.14.15.6
Summary: This gene encodes a member of the cytochrome P450 superfamily of enzymes. The cytochrome P450 proteins are monooxygenases which catalyze many reactions involved in drug metabolism and synthesis of cholesterol, steroids and other lipids. This protein localizes to the mitochondrial inner membrane and catalyzes the conversion of cholesterol to pregnenolone, the first and rate-limiting step in the synthesis of the steroid hormones. Two transcript variants encoding different isoforms have been found for this gene. The cellular location of the smaller isoform is unclear since it lacks the mitochondrial-targeting transit peptide. [provided by RefSeq, Jul 2008]
Catalytic Activity: Cholesterol + 6 reduced adrenodoxin + 3 O(2) + 6 H(+) = pregnenolone + 4-methylpentanal + 6 oxidized adrenodoxin + 4 H(2)O.
Cofactor: Name=heme; Xref=ChEBI
Disease: Adrenal insufficiency, congenital, with 46,XY sex reversal (AICSR) [MIM
Function: Catalyzes the side-chain cleavage reaction of cholesterol to pregnenolone.
Induction: By 8-bromo cyclic AMP.
Pathway: Lipid metabolism; C21-steroid hormone metabolism.
Similarity: Belongs to the cytochrome P450 family.
Subcellular Location: Mitochondrion membrane.
Subunit: Interacts with FDX1/adrenodoxin.
KEGG pathways: Ovarian steroidogenesis; Steroid hormone biosynthesis
GO function: cholesterol binding (IEA); cholesterol monooxygenase (side-chain-cleaving) activity (IDA); heme binding (IDA); iron ion binding (IEA)
GO process: biphenyl metabolic process (IEA); C21-steroid hormone biosynthetic process (IDA); cellular response to antibiotic (IEA); cellular response to cadmium ion (IEA); cellular response to cAMP (IEA); cellular response to fibroblast growth factor stimulus (IEA); cellular response to follicle-stimulating hormone stimulus (IEA); cellular response to interleukin-1 (IEA); cellular response to lipopolysaccharide (IEA); cellular response to peptide hormone stimulus (IEA); cellular response to transforming growth factor beta stimulus (IEA); cellular response to tumor necrosis factor (IEA); cerebellum development (IEA); cholesterol metabolic process (IDA); dibenzo-p-dioxin metabolic process (IEA); estrogen biosynthetic process (IEA); fractalkine metabolic process (IEA); granulosa cell differentiation (IEA); hippocampus development (IEA); Leydig cell differentiation (IEA); maternal process involved in female pregnancy (IEA); mating behavior (IEA); phenol-containing compound metabolic process (IEA); phthalate metabolic process (IEA); progesterone biosynthetic process (IEA); response to alkaloid (IEA); response to corticosterone (IEA); response to drug (IEA); response to fungicide (IEA); response to gamma radiation (IEA); response to genistein (IEA); response to hydrogen peroxide (IEA); response to insecticide (IEA); response to L-ascorbic acid (IEA); response to salt stress (IEA); response to vitamin E (IEA); Schwann cell differentiation (IEA); small molecule metabolic process (TAS); steroid metabolic process (TAS); sterol metabolic process (TAS); testosterone biosynthetic process (IEA); vitamin D metabolic process (ISS); xenobiotic metabolic process (TAS)
GO component: mitochondrial crista (IEA); mitochondrial matrix (TAS); mitochondrion (ISS); perikaryon (IEA)
Domains: Cytochrome P450; Cytochrome P450, E-class, group I; Cytochrome P450, conserved site